SPATS2: innate immunity interactions
Curated in InnateDB. Organism: Homo sapiens.

- Phosphorylation of SPATS2 by SRPK1 (phosphorylation reaction; SRPK1 as enzyme, SPATS2 as enzyme target). protein kinase assay, PMID 23602568